Folate- and vitamin B-12–mediated one-carbon metabolism
Biomarkers of Nutrition for Development—Folate Review. Lynn B Bailey, et al. J Nutr. 2015 Jul;145(7):1636S-1680S. PMC4478945, F8

Folate- and vitamin B-12–mediated one-carbon metabolism. One-carbon metabolism is required for the synthesis of purines, thymidylate (dTMP), and methionine. The hydroxymethyl group of serine is a major source of one-carbon units, which are generated in the mitochondria in the form of formate via SHMT2 or in the cytosol through the activity of SHMT1 or SHMT2α. Mitochondria-derived formate can enter the cytoplasm and function as a one-carbon unit for folate metabolism. The synthesis of dTMP occurs in the nucleus and mitochondria. At the S phase, the enzymes of the thymidylate (dTMP) synthesis pathway undergo SUMO-dependent translocation to the nucleus. The remethylation of homocysteine to methionine by MTR requires vitamin B-12. The one-carbon is labeled in bold type. The inset shows the thymidylate synthesis cycle, which involves the enzymes SHMT1, SHMT2α, TYMS, and DHFR. AdoHcy, S-adenosylhomocysteine; AdoMet, S-adenosylmethionine; AICAR Tfase, glycinamide ribonucleotide transformylase and aminoimidazolecarboxamide ribonucleotide transformylase; DHF, dihydrofolate; DHFR, dihydrofolate reductase; dTMP, deoxythymidine monophosphate; dUMP, deoxyuridine monophosphate; GAR Tfase, glycinamide ribonucleotide transformylase; GCS, glycine cleavage system; MTHFD1, methylenetetrahydrofolate dehydrogenase 1; MTHFR, methylenetetrahydrofolate reductase; MTR, methionine synthase; SARDH, sarcosine dehydrogenase; SHMT, serine hydroxymethyltransferase; Sumo, small ubiquitin-like molecule; THF, tetrahydrofolate; TYMS, thymidylate synthase. Adapted from reference with permission.

Candidate Homo sapiens genes, from OCR of the figure and alias matching: MTHFD2, SHMT2, SARDH, MTHFR, TYMS, MTR, DHFR
